caiC, putative crotonobetaine/carnitine-CoA ligase (Escherichia coli K-12)
============================================================

Lipid-related gene in the LIPID MAPS Proteome Database (LMP007650). Gene ID 944886. UniProt P31552.

Synonyms: ECK0038; JW0036; yaaM
Summary: Simliarity comparisons with Salmonella, Desulfotomaculum, Shewanella and Proteus CaiC homologs indicate that the second ATG is the likely start site, which also has a good predicted RBS of GGAG (Personal communication, G. [More information is available at EcoGene: EG11558]. Carnitine-CoA ligase (CaiC) catalyzes the transfer of CoA to carnitine. [More information is available at EcoCyc: EG11558].
Function: Could catalyze the transfer of CoA to carnitine, generating the initial carnitinyl-CoA needed for the CaiB reaction cycle.
Pathway: Amine and polyamine metabolism; carnitine metabolism.
Similarity: Belongs to the ATP-dependent AMP-binding enzyme family. {ECO:0000305}.
BioCyc pathways: carnitine degradation I
GO function: acid-thiol ligase activity (IEA); carnitine-CoA ligase activity (IDA); crotonobetaine-CoA ligase activity (IDA)
GO process: carnitine metabolic process (IEA)
Domains: AMP-binding enzyme C-terminal domain; AMP-binding, conserved site; AMP-dependent synthetase/ligase; CaiC